Target: CHEBI:166824+CHEBI:53000+HLA-DOA+HLA-DQB2
Organism: Homo sapiens
Identifier: complex of CHEBI:166824_CHEBI:53000_P05538_P06340

Regulation collected from pathway and interaction resources:
- LAG3 (Lymphocyte activation gene 3 protein) inhibits CHEBI:166824+CHEBI:53000+HLA-DOA+HLA-DQB2 [SIGNOR; PMID 35413245]